Organism: Homo sapiens
Category: Metabolite Pathway / Metabolic

Summary
Chlorothiazide is a drug that is not metabolized by the human body as determined by current research and biotransformer analysis. Chlorothiazide passes through the liver and is then excreted from the body mainly through the kidney.

Proteins
Solute carrier organic anion transporter family member 1B1 (SLCO1B1, Q9Y6L6)

Compounds and other labels in the diagram
Chlorothiazide; Liver

References
PMID 29126136, PMID 10358072, PMID 10601278, PMID 10644574

Pathway: Chlorothiazide Drug Metabolism (SMP0130726, PW132394)